EC 1.14.20.9: tyrosine isonitrile desaturase

Reaction catalysed:
- (2S)-3-(4-hydroxyphenyl)-2-isocyanopropanoate + 2-oxoglutarate + O2 = (2E)-3-(4-hydroxyphenyl)-2-isocyanoprop-2-enoate + succinate + CO2 + H2O
Comments:
- The enzyme is a member of the Fe(2+), 2-oxoglutarate-dependent oxygenases and requires Fe(2+).
- It has been characterized from bacteria that form the isonitrile-functionalized compound paerucumarin. cf. EC 1.14.20.10.
Class: Oxidoreductases (EC 1.-.-.-) > Acting on paired donors, with incorporation or reduction of molecular oxygen. The oxygen incorporated need not be derived from O2 (EC 1.14.-.-) > With 2-oxoglutarate as one donor, and the other dehydrogenated (EC 1.14.20.-)
Rhea reactions: (2S)-3-(4-hydroxyphenyl)-2-isocyanopropanoate + 2-oxoglutarate + O2 = (2E)-3-(4-hydroxyphenyl)-2-isocyanoprop-2-enoate + succinate + CO2 + H2O (RHEA:56688)
Cofactors recorded on its proteins: Fe(2+) (2)

Swiss-Prot proteins (2 in 2 organisms):
- Erwinia amylovora (strain CFBP1430): pvcB (D4I2N1)
- Pseudomonas aeruginosa (strain ATCC 15692 / DSM 22644 / CIP 104116 / JCM 14847 / LMG 12228 / 1C / PRS 101 / PAO1): pvcB (Q9I1L4)
